Drug: Girentuximab (USAN/INN)
KEGG drug D09593

Properties:
  Formula: C6460H10006N1718O2018S48
  Exact mass: 145473.9755
  Mol weight: 145564.08
  Type: Peptide Monoclonal antibody
  Sequence: (Heavy chain) DVKLVESGGG LVKLGGSLKL SCAASGFTFS NYYMSWVRQT PEKRLELVAA INSDGGITYY LDTVKGRFTI SRDNAKNTLY LQMSSLKSED TALFYCARHR SGYFSMDYWG QGTSVTVSSA STKGPSVFPL APSSKSTSGG TAALGCLVKD YFPEPVTVSW NSGALTSGVH TFPAVLQSSG LYSLSSVVTV PSSSLGTQTY ICNVNHKPSN TKVDKKVEPK SCDKTHTCPP CPAPELLGGP SVFLFPPKPK DTLMISRTPE VTCVVVDVSH EDPEVKFNWY VDGVEVHNAK TKPREEQYNS TYRVVSVLTV LHQDWLNGKE YKCKVSNKAL PAPIEKTISK AKGQPREPQV YTLPPSRDEL TKNQVSLTCL VKGFYPSDIA VEWESNGQPE NNYKTTPPVL DSDGSFFLYS KLTVDKSRWQ QGNVFSCSVM HEALHNHYTQ KSLSLSPGK (Light chain) DIVMTQSQRF MSTTVGDRVS ITCKASQNVV SAVAWYQQKP GQSPKLLIYS ASNRYTGVPD RFTGSGSGTD FTLTISNMQS EDLADFFCQQ YSNYPWTFGG GTKLEIKRTV AAPSVFIFPP SDEQLKSGTA SVVCLLNNFY PREAKVQWKV DNALQSGNSQ ESVTEQDSKD STYSLSSTLT LSKADYEKHK VYACEVTHQG LSSPVTKSFN RGEC (Disulfide bridge: H22-H96, H146-H202, H263-H323, H369-H427, H228-H'228, H231-H'231, L23-L88, L134-L194, H222-L214)

Efficacy:
  Antineoplastic, Natural killer cell stimulant

Targets:
  CA9

Classification:
  Target-based classification of drugs > Enzymes > Lyases (EC4) > Aldehyde-lyases > CA9

Cross-references:
  CAS: 916138-87-9
  PubChem: 124490333
  » Japanese version   » Back
